Organism: Mammalia
Source: CORUM
Purification: pull down
Reference: PMID 23559067

Subunits (3):
- Arl3: ADP-ribosylation factor-like protein 3
- Pde6d: Retinal rod rhodopsin-sensitive cGMP 3',5'-cyclic phosphodiesterase subunit delta 
- RPGR: X-linked retinitis pigmentosa GTPase regulator

Complex: RPGR-PDEdelta-Arl3 complex
Functions: visual perception; cilium assembly
Disease: OMIM:300029 Retinitis pigmentosa 3 (PMID:8673101).
